Pathway: peptidoglycan biosynthesis
Organism: Pseudomonas putida (strain W619)

Class: Cell wall biogenesis

Member: Phospho-N-acetylmuramoyl-pentapeptide-transferase, gene mraY (PputW619_0941), UniProt B1J3K9, EC 2.7.8.13
  UDP-N-acetyl-alpha-D-muramoyl-L-alanyl-gamma-D-glutamyl-meso-2,6-diaminopimeloyl-D-alanyl-D-alanine + di-trans,octa-cis-undecaprenyl phosphate = di-trans,octa-cis-undecaprenyl diphospho-N-acetyl-alpha-D-muramoyl-L-alanyl-D-glutamyl-meso-2,6-diaminopimeloyl-D-alanyl-D-alanine + UMP [RHEA:28386]
  Cofactors: Mg(2+)
  Location: Cell inner membrane; Multi-pass membrane protein
  Function: Catalyzes the initial step of the lipid cycle reactions in the biosynthesis of the cell wall peptidoglycan: transfers peptidoglycan precursor phospho-MurNAc-pentapeptide from UDP-MurNAc-pentapeptide onto the lipid carrier undecaprenyl phosphate, yielding undecaprenyl-pyrophosphoryl-MurNAc-pentapeptide, known as lipid I.
  Evidence for the pathway: by sequence model
Member: Biosynthetic peptidoglycan transglycosylase, gene mtgA (PputW619_0358), UniProt B1J2G5, EC 2.4.99.28
  [GlcNAc-(1->4)-Mur2Ac(oyl-L-Ala-gamma-D-Glu-L-Lys-D-Ala-D-Ala)](n)-di-trans,octa-cis-undecaprenyl diphosphate + beta-D-GlcNAc-(1->4)-Mur2Ac(oyl-L-Ala-gamma-D-Glu-L-Lys-D-Ala-D-Ala)-di-trans,octa-cis-undecaprenyl diphosphate = [GlcNAc-(1->4)-Mur2Ac(oyl-L-Ala-gamma-D-Glu-L-Lys-D-Ala-D-Ala)](n+1)-di-trans,octa-cis-undecaprenyl diphosphate + di-trans,octa-cis-undecaprenyl diphosphate + H(+) [RHEA:23708]
  Location: Cell inner membrane; Single-pass membrane protein
  Evidence for the pathway: by sequence model
Member: UDP-N-acetylglucosamine 1-carboxyvinyltransferase, gene murA (PputW619_4251), UniProt B1JBC3, EC 2.5.1.7
  phosphoenolpyruvate + UDP-N-acetyl-alpha-D-glucosamine = UDP-N-acetyl-3-O-(1-carboxyvinyl)-alpha-D-glucosamine + phosphate [RHEA:18681]
  Location: Cytoplasm
  Function: Cell wall formation. Adds enolpyruvyl to UDP-N-acetylglucosamine.
  Evidence for the pathway: by sequence model
Member: UDP-N-acetylmuramate--L-alanine ligase, gene murC (PputW619_0945), UniProt B1J3L3, EC 6.3.2.8
  UDP-N-acetyl-alpha-D-muramate + L-alanine + ATP = UDP-N-acetyl-alpha-D-muramoyl-L-alanine + ADP + phosphate + H(+) [RHEA:23372]
  Location: Cytoplasm
  Evidence for the pathway: by sequence model
Member: UDP-N-acetylglucosamine--N-acetylmuramyl-(pentapeptide) pyrophosphoryl-undecaprenol N-acetylglucosamine transferase, gene murG (PputW619_0944), UniProt B1J3L2, EC 2.4.1.227
  di-trans,octa-cis-undecaprenyl diphospho-N-acetyl-alpha-D-muramoyl-L-alanyl-D-glutamyl-meso-2,6-diaminopimeloyl-D-alanyl-D-alanine + UDP-N-acetyl-alpha-D-glucosamine = di-trans,octa-cis-undecaprenyl diphospho-[N-acetyl-alpha-D-glucosaminyl-(1->4)]-N-acetyl-alpha-D-muramoyl-L-alanyl-D-glutamyl-meso-2,6-diaminopimeloyl-D-alanyl-D-alanine + UDP + H(+) [RHEA:31227]
  Location: Cell inner membrane; Peripheral membrane protein; Cytoplasmic side
  Function: Cell wall formation. Catalyzes the transfer of a GlcNAc subunit on undecaprenyl-pyrophosphoryl-MurNAc-pentapeptide (lipid intermediate I) to form undecaprenyl-pyrophosphoryl-MurNAc-(pentapeptide)GlcNAc (lipid intermediate II).
  Evidence for the pathway: by sequence model
Member: Glutamate racemase, gene murI (PputW619_4453), UniProt B1JEP3, EC 5.1.1.3
  L-glutamate = D-glutamate [RHEA:12813]
  Evidence for the pathway: by sequence model
